Reaction: UDP (MNXM1102128) + H(+) (MNXM1) + (R)-prunasin (MNXM731718) = (R)-mandelonitrile (MNXM1106179) + UDP-alpha-D-glucose (MNXM1364019)
Mass and charge balanced.
Compounds:
- UDP (MNXM1102128; chebi:58223), C9H11N2O12P2, charge -3, SMILES O=C1C=CN([C@@H]2O[C@H](COP(=O)([O-])OP(=O)([O-])[O-])[C@@H](O)[C@H]2O)C(=O)N1
- H(+) (MNXM1; mnx:PROTON), H, charge 1, SMILES [H+]
- (R)-prunasin (MNXM731718; chebi:17396), C14H17NO6, charge 0, SMILES N#C[C@H](O[C@@H]1O[C@H](CO)[C@@H](O)[C@H](O)[C@H]1O)C1=CC=CC=C1
- (R)-mandelonitrile (MNXM1106179; chebi:18450), C8H7NO, charge 0, SMILES N#C[C@H](O)C1=CC=CC=C1
- UDP-alpha-D-glucose (MNXM1364019; chebi:58885), C15H22N2O17P2, charge -2, SMILES O=C1C=CN([C@@H]2O[C@H](COP(=O)([O-])OP(=O)([O-])O[C@H]3O[C@H](CO)[C@@H](O)[C@H](O)[C@H]3O)[C@@H](O)[C@H]2O)C(=O)N1

The same reaction in each source database:
- KEGG: Mandelonitrile + UDP-glucose <=> Prunasin + UDP
- MetaCyc: UDP-alpha-D-glucose + (R)-mandelonitrile => (R)-prunasin + UDP + H+
- Rhea: (R)-mandelonitrile + UDP-alpha-D-glucose = (R)-prunasin + UDP + H(+)
- ModelSEED: UDP-glucose + Mandelonitrile = UDP + (R)-Prunasin

Names: UDP-D-glucose:(R)-mandelonitrile beta-D-glucosyltransferase; (R)-mandelonitrile beta-glucosyltransferase
EC numbers: 2.4.1.354 ((R)-mandelonitrile beta-glucosyltransferase)
Source identifiers: KEGG R10638, MetaCyc RXN-18095, Rhea 55984, ModelSEED rxn40386
MetaNetX MNXR143708
